# secondary-alcohol:coenzyme F420 oxidoreductase
KEGG reaction R10574

Equation
Secondary alcohol + Coenzyme F420 <=> Ketone + Reduced coenzyme F420

Compounds
- Coenzyme F420 (C00876, C29H36N5O18P)
- Reduced coenzyme F420 (C01080, C29H38N5O18P)
- Ketone (C01450, COR2)
- Secondary alcohol (C01612, CH2OR2)

Substrate-product pairs
- Ketone / Secondary alcohol (RC00955)
- Coenzyme F420 / Reduced coenzyme F420 (RC02628)

Enzymes
- secondary-alcohol dehydrogenase (coenzyme-F420) (EC 1.1.98.5)

Cross-references
- RHEA: 39670
